Methylglyoxal Metabolism in Shigella flexneri 2002017
Subsystem of iSFxv_1172, a genome-scale metabolic model of Shigella flexneri 2002017. It holds 8 reactions and 7 genes.

1. Aminoacetone:oxygen oxidoreductase(deaminating)(flavin-containing), EC 1.4.3.4, 1.4.3.21, 1.4.3.6
   Aminoacetone + H2O + O2 => Hydrogen peroxide + Methylglyoxal + Ammonium  (cytosol)

2. Aldose reductase (methylglyoxal), EC 1.1.1.-
   H+ + Methylglyoxal + NADPH => Acetol cytosol + NADP+  (cytosol)
   Genes: dkgA or dkgB or yeaE or yghZ

3. Glyoxalase III, EC 4.2.1.130
   H2O + Methylglyoxal => H+ + D-Lactate  (cytosol)

4. L-Lactaldehyde:NADP+ 1-oxidoreductase, EC 1.1.1.283, 1.2.1.49
   H+ + Methylglyoxal + NADPH => L-Lactaldehyde + NADP+  (cytosol)

5. Lactoylglutathione lyase, EC 4.4.1.5
   Reduced glutathione + Methylglyoxal => (R)-S-Lactoylglutathione  (cytosol)
   Genes: gloA

6. Hydroxyacylglutathione hydrolase, EC 3.1.2.6
   H2O + (R)-S-Lactoylglutathione => Reduced glutathione + H+ + D-Lactate  (cytosol)
   Genes: gloB

7. Lacaldehyde reductase (R-propane-1,2-diol forming), EC 1.1.1.77
   H+ + D-Lactaldehyde + NADH <=> (R)-Propane-1,2-diol + NAD+  (cytosol)

8. Methylglyoxal synthase, EC 4.2.3.3
   Dihydroxyacetone phosphate => Methylglyoxal + Phosphate  (cytosol)
   Genes: mgsA